PTS (6-pyruvoyltetrahydropterin synthase)
Signalling relations curated in SPIKE. Organism: Homo sapiens.

- Interacts with: PTS (Y2H) [PMID 16169070]; PTS (Y2H) [PMID 16169070]